EC 2.4.1.19: cyclomaltodextrin glucanotransferase

Reaction catalysed:
- Cyclizes part of a (1->4)-alpha-D-glucan chain by formation of a (1->4)-alpha-D-glucosidic bond
Other names: Bacillus macerans amylase; cyclodextrin glucanotransferase; cyclodextrin glycosyltransferase
Comments:
- Cyclomaltodextrins (Schardinger dextrins) of various sizes (6, 7, 8, etc. glucose units) are formed reversibly from starch and similar substrates.
- Also disproportionates linear maltodextrins without cyclizing (cf. EC 2.4.1.25).
Class: Transferases (EC 2.-.-.-) > Glycosyltransferases (EC 2.4.-.-) > Hexosyltransferases (EC 2.4.1.-)
Cofactors recorded on its proteins: Ca(2+) (16)

Swiss-Prot proteins (16 in 14 organisms):
- Bacillus licheniformis: cgtA (P14014)
- Bacillus ohbensis: cgt (P27036)
- Bacillus sp. (strain 1-1): cgt (P31746)
- Bacillus sp. (strain 1011): cgt (P05618)
- Bacillus sp. (strain 17-1): cgt (P30921)
- Bacillus sp. (strain 38-2): cgt (P09121)
- Bacillus sp. (strain 6.6.3): cgt (P31747)
- Bacillus sp. (strain B1018): cgt (P17692)
- Brevibacillus brevis (Bacillus brevis): cgt (O30565)
- Geobacillus stearothermophilus (Bacillus stearothermophilus): cgt (P31797)
- Klebsiella oxytoca: cgt (P08704)
- Niallia circulans (Bacillus circulans): P30920, cgt (P43379)
- Paenibacillus macerans (Bacillus macerans): cgtM (P04830), P31835
- Thermoanaerobacterium thermosulfurigenes (Clostridium thermosulfurogenes): amyA (P26827)
